SynGO synapse annotation of Bcl2l1
GO-CAM causal activity model. Organism: Rattus norvegicus.
Rationale: Figure 6: Bcl-xL (BCL2L1) and Drp1 co-localize with synaptophysin on synaptic vesicles as shown by immunogold EM of cultured hippocampal neurons. Note that Bcl-xL and Drp1 were also found to be localized to mitochondria.. Experimental description: M&M: "Primary rat hippocampal neurons were prepared as described previously..." antibody: Rabbit mAb anti-Bcl-xL antibody 54H6 (#2764, Cell Signaling Technology, 1:1,000) target gene BCL2L1 confirmed from cell signaling website, which links to UniProt ID: Q07817 and Entrez-Gene Id: 598
Gene products: Bcl2l1

Annotated activities:
1. activity of Bcl2l1 [PMID 23792689]
   occurs in: synaptic vesicle (part of hippocampal formation) [PMID 23792689]